Pathway: lipoprotein biosynthesis (diacylglyceryl transfer)
Organism: Clostridium botulinum (strain Loch Maree / Type A3)

Class: Protein modification

Member: Phosphatidylglycerol--prolipoprotein diacylglyceryl transferase, gene lgt (CLK_2606), UniProt B1L108, EC 2.5.1.145
  L-cysteinyl-[prolipoprotein] + a 1,2-diacyl-sn-glycero-3-phospho-(1'-sn-glycerol) = an S-1,2-diacyl-sn-glyceryl-L-cysteinyl-[prolipoprotein] + sn-glycerol 1-phosphate + H(+) [RHEA:56712]
  Location: Cell membrane; Multi-pass membrane protein
  Function: Catalyzes the transfer of the diacylglyceryl group from phosphatidylglycerol to the sulfhydryl group of the N-terminal cysteine of a prolipoprotein, the first step in the formation of mature lipoproteins.
  Evidence for the pathway: by sequence model
